Cul2: innate immunity interactions
Curated in InnateDB. Organism: Mus musculus.

- Cul2 interacts with Myog (physical association). pull down, skeletal muscle myoblast, myoblast, PMID 17242400
- Cul2 physically interacts with Vhl (physical interaction). coimmunoprecipitation, macrophage, ascites, PMID 15601820